C1orf21: innate immunity interactions
Curated in InnateDB. Organism: Homo sapiens.

- EGR1 interacts with C1orf21 (physical association; C1orf21 dna). chromatin immunoprecipitation assay, prostate cancer cell line, PMID 19032775